# VPS35 (VPS35 retromer complex component)

Organism: Homo sapiens
Source: CollecTRI2
Regulator class: other regulator or complex
Content: signed links from curated resources and from text mining of abstracts (ExTRI2); counts in brackets are statements of an increase or a decrease

Activated targets (3):
- LAMP2 (lysosome associated membrane protein 2): GOA; PMID 26203154
- DNM1L (dynamin 1L): GOA; PMID 26618722
- VPS26A (VPS26 retromer complex component A): GOA; PMID 26203154

Repressed targets (2):
- SNCA (synuclein alpha): GOA; PMID 26203154
- LAMP1 (lysosome associated membrane protein 1): GOA; PMID 26203154
